Caption: Proposed mechanisms for hypoxia-induced vasodilation at rest and during exercise. During hypoxic exercise, nitric oxide (NO) is the final common pathway for the compensatory dilator response. Systemic epinephrine (E) release, acting via β-adrenergic receptors, contributes to the NO-mediated vasodilation at lower exercise intensities, but this β-adrenergic contribution decreases with increasing exercise intensity. ATP released from the red blood cell (RBC) and/or endothelial-derived prostacyclin (PGI2) remain attractive candidates for stimulating NO during higher intensity hypoxic exercise. Neuronal NOS and nitrate are also potential sources of NO generation and might be another contributor to compensatory vasodilation during hypoxic exercise. Adenosine receptor (ADO-R) activation does not appear to be a major source of NO production during hypoxic exercise. α1AR, α2AR, and β2AR: α1-, α2-, and β2-adrenergic receptors, respectively; NE, norepinephrine; PR, purinergic receptor; SNO-Hb, S-nitrosohemoglobin.
Paper: Muscle blood flow, hypoxia, and hypoperfusion. Michael J. Joyner, et al. J Appl Physiol (1985). 2014 Apr 1;116(7):852-857. PMC3972742, F4
Pathway figure: Proposed mechanisms for hypoxia-induced vasodilation at rest and during exercise
